C1c-C4a:C1c-*:C6a+O1a-C6a+O4a
KEGG reaction class RC00311 (atom-type changes at the reaction centre, the different atoms and the matched atoms)

Substrate-product pairs
- Glyoxylate / Isocitrate
- Glyoxylate / 3-Ethylmalate
- Glyoxylate / 3-Oxalomalate
- Glyoxylate / 3-Propylmalate
- Glyoxylate / erythro-3-Hydroxy-Ls-aspartate
- Glyoxylate / L-erythro-3-Methylmalyl-CoA
- Glyoxylate / threo-3-Hydroxy-D-aspartate
- Glyoxylate / D-erythro-3-Hydroxyaspartate

Reactions
- 3-Oxalomalate <=> Oxaloacetate + Glyoxylate (R00477)
- erythro-3-Hydroxy-Ls-aspartate <=> Glycine + Glyoxylate (R00478)
- Isocitrate <=> Succinate + Glyoxylate (R00479)
- Propanoyl-CoA + Glyoxylate <=> L-erythro-3-Methylmalyl-CoA (R00934)
- 3-Ethylmalate + CoA <=> Butanoyl-CoA + H2O + Glyoxylate (R01180)
- 3-Propylmalate + CoA <=> Pentanoyl-CoA + H2O + Glyoxylate (R03040)
- threo-3-Hydroxy-D-aspartate <=> Glycine + Glyoxylate (R09717)
- D-erythro-3-Hydroxyaspartate <=> Glycine + Glyoxylate (R09718)

Pathways
- Glyoxylate and dicarboxylate metabolism (rn00630)
- C5-Branched dibasic acid metabolism (rn00660)
- Metabolic pathways (rn01100)
- Biosynthesis of secondary metabolites (rn01110)
- Microbial metabolism in diverse environments (rn01120)
- Carbon metabolism (rn01200)

Orthologs
- isocitrate/methylisocitrate lyase [EC:4.1.3.1 4.1.3.30] (K01637)
- malyl-CoA/(S)-citramalyl-CoA lyase [EC:4.1.3.24 4.1.3.25] (K08691)
- 3-hydroxy-D-aspartate aldolase [EC:4.1.3.41] (K18425)
- beta-methylmalyl-CoA/(S)-malyl-CoA lyase [EC:4.1.3.24] (K19281)
